CmaC, Cyclopropane-forming enzyme (MITE MITE0000401; uniprot Q87W54, genpept AAO58150.1)

Cyclopropanforming catalyst of γ-chloro-l-allo-Isoleucine intermediate in the coronatine pathway. See also MIBiG BGC0000328. Addition of Zn2+ increases enzyme activity.

Reaction 1: cyclization. Intramolecular nuclophilic attack of α-C eliminating the chlor-substituent on γ-C
  *SC(=O)C(N)C(CC)CCl => *SC(=O)C1(N)CC1CC (Cyclization step forming coronamyl-S-CmaD) [intermediate]
  reaction SMARTS: [#16:1](-[*])-[#6:2](-[#6:4](-[#6:6](-[#6:9]-[Cl])-[#6:7]-[#6:8])-[#7:5])=[#8:3]>>[#16:1](-[*])-[#6:2](-[#6:4]1(-[#6:9]-[#6:6]-1-[#6:7]-[#6:8])-[#7:5])=[#8:3]
  evidence: Heterologous expression, In vitro assay; doi:10.1038/nature03797, doi:10.1021/bi061930j

References: doi:10.1021/bi061930j, doi:10.1038/nature03797